L-valine degradation in Gallus gallus (Chicken)

Class: Amino-acid degradation

Member: 3-hydroxyisobutyryl-CoA hydrolase, mitochondrial, gene HIBCH, UniProt Q5ZJ60, EC 3.1.2.4
  3-hydroxy-2-methylpropanoyl-CoA + H2O = 3-hydroxy-2-methylpropanoate + CoA + H(+) [RHEA:20888]
  Location: Mitochondrion
  Function: Hydrolyzes 3-hydroxyisobutyryl-CoA (HIBYL-CoA), a saline catabolite. Has high activity toward isobutyryl-CoA. Could be an isobutyryl-CoA dehydrogenase that functions in valine catabolism. Also hydrolyzes 3-hydroxypropanoyl-CoA (By similarity).
